Regulon: sacY regulon
Organism: Bacillus subtilis subsp. subtilis str. 168
Source: Abasy Atlas
Regulator gene: BSU38420, transcriptional antiterminator

Activated targets (4):
- levB (BSU34460), levanbiose-producing levanase: weak evidence
- sacY (BSU38420), levansucrase and sucrase synthesis operon antiterminator: weak evidence
- sacX (BSU38410), negative regulator of SacY activity: weak evidence
- sacB (BSU34450), levansucrase: weak evidence
